# Roc1b, CG16988 gene product from transcript CG16988-RA (Drosophila melanogaster)

Lipid-related gene in the LIPID MAPS Proteome Database (LMP009168). Gene ID 53445. UniProt Q9NHX0.

Synonyms: ['BcDNA:AT21612', 'CG16988', 'Dmel\CG16988', 'dRoc1b', 'Roc', 'roc1b', 'ROC1b', 'ROC1B', 'ROC2']
Alternate names: CG16988-PA; Roc1b; Roc1b-PA
Map Location: 61C1-61C1
Function: Component of the SCF (SKP1-CUL1-F-box protein) E3 ubiquitin ligase complex, which mediates the ubiquitination and subsequent proteasomal degradation of target proteins. Through the RING-type zinc finger, seems to recruit the E2 ubiquitination enzyme to the complex and brings it into close proximity to the substrate (By similarity). {ECO:0000250}.
Pathway: Protein modification; protein ubiquitination.
Similarity: Belongs to the RING-box family. {ECO:0000305}.
Similarity: Contains 1 RING-type zinc finger. {ECO:0000255 PROSITE-ProRule:PRU00175}.
Subcellular Location: Cytoplasm. Nucleus.
Subunit: Part of a SCF complex consisting of Skpa (SKP1), Lin19 (CUL1), Roc1B and a F-box protein. {ECO:0000250}.
Tissue Specificity: Highly expressed in early embryos, and in pupae. Widely expressed in adult males, while it is weakly expressed in adult females. {ECO:0000269 PubMed:12062088}.
KEGG pathways: Protein processing in endoplasmic reticulum; TGF-beta signaling pathway; Ubiquitin mediated proteolysis; Wnt signaling pathway
GO function: ubiquitin-protein transferase activity (IDA); zinc ion binding (ISM)
GO process: activation of cysteine-type endopeptidase activity involved in apoptotic process (IGI); cell proliferation (ISS); lipid storage (IDA); protein ubiquitination (IDA); sperm motility (IMP)
GO component: cytoplasm (IEA); nucleus (ISS); SCF ubiquitin ligase complex (ISS)
Domains: Zinc finger, RING-H2-type; Zinc finger, RING-type; Zinc finger, RING/FYVE/PHD-type